# triphosphate phosphohydrolase
KEGG reaction R00138

Equation:
Triphosphate + H2O <=> Diphosphate + Orthophosphate

Compounds:
- H2O (C00001, H2O)
- Orthophosphate (C00009, H3PO4)
- Diphosphate (C00013, H4P2O7)
- Triphosphate (C00536, H5P3O10)

Enzymes:
- triphosphatase (EC 3.6.1.25)

Cross-references:
- RHEA: 14160
